# REN
Type: protein
Organism: Homo sapiens
Identifier: P00797
Protein name: Renin

Targets:
- REN up-regulates ATP6AP2 by binding. PMID 12045255
- REN up-regulates the activity of AGT by cleavage. PMID 16816138
- REN up-regulates the quantity of Angiotensin-1 by cleavage. PMID 32201502